# FruR2 - Rhodospirillales

Organism: Rhodospirillales
Source: RegPrecise 3
Regulator type: Transcription factor
Regulation mode: repressor
Genomes: Azospirillum sp. B510 (4 genes); Rhodospirillum rubrum ATCC 11170 (4 genes); Granulibacter bethesdensis CGDNIH1 (4 genes)
Most common sites: AAGTGAAAACGATTACAGTG, GATTGGAAACGTTTTCAGAT, ATCTGAAAACGTTTCCAATC, CACTGTAATCGTTTTCACTT, GAGTGAAAACGATTTCACAA, TTGTGAAATCGTTTTCACTC

Regulated gene orthologs, most conserved first:
- fruR2 (Transcriptional regulator of fructose utilization, LacI family): 3 of 3 genomes (AZL_c02640, Rru_A1973, GbCGDNIH1_0413)
- fruB (PTS system, fructose-specific IIA component (EC 2.7.1.69) / Phosphotransferase system, phosphocarrier protein HPr / Phosphoenolpyruvate-protein phosphotransferase of PTS system (EC 2.7.3.9)): 3 of 3 genomes (AZL_c02630, Rru_A1972, GbCGDNIH1_0412)
- fruK (1-phosphofructokinase (EC 2.7.1.56)): 3 of 3 genomes (AZL_c02620, Rru_A1971, GbCGDNIH1_0411)
- fruA (PTS system, fructose-specific IIB component (EC 2.7.1.69) / PTS system, fructose-specific IIC component (EC 2.7.1.69)): 3 of 3 genomes (AZL_c02610, Rru_A1970, GbCGDNIH1_0410)

Biological process: Fructose utilization
Effector: Fructose-1-phosphate
Regulator family: LacI
